19-Chloroproansamitocin
KEGG compound C20134

[Properties]
- Formula: C25H32ClNO6
- Exact mass: 477.1918
- Mol weight: 477.98

[Reactions]
- Proansamitocin <=> 19-Chloroproansamitocin (R09851)
- 19-Chloroproansamitocin <=> 20-O-Methyl-19-chloroproansamitocin (R09852)

[Pathways]
- Biosynthesis of ansamycins (map01051)
- Biosynthesis of secondary metabolites (map01110)

[Classification]
- Lipids > PK  Polyketides > PK05 Ansamycins and related polyketides

[Cross-references]
- PubChem: 135626594
- ChEBI: 181386
